A KEGG ortholog group

[Reactions catalysed]
Glutaminyl-tRNA + L-Glutamate + Orthophosphate + ADP <=> L-Glutamyl-tRNA(Gln) + L-Glutamine + ATP + H2O (R03905)

[Pathways]
Aminoacyl-tRNA biosynthesis (map00970)
Metabolic pathways (map01100)

[Functional classification]
Enzymes > 6. Ligases > 6.3  Forming carbon-nitrogen bonds > 6.3.5  Carbon-nitrogen ligases with glutamine as amido-N-donor > 6.3.5.7  glutaminyl-tRNA synthase (glutamine-hydrolysing)

The ortholog described above: glutamyl-tRNA(Gln) amidotransferase subunit E
KEGG ortholog K03330
Symbol: gatE
EC: 6.3.5.7

[Cross-references]
COG: COG2511
GO: 0050567

[References]
Sheppard K et al. From one amino acid to another: tRNA-dependent amino acid biosynthesis. Nucleic Acids Res 36:1813-25 (2008) PMID:18252769
